A pathway curated in 3 organisms.

Members:
- S-norcoclaurine synthase 1 (EC 3.5.99.14), 1 protein: (4-hydroxyphenyl)acetaldehyde + dopamine = (S)-norcoclaurine + H2O
- S-norcoclaurine synthase 2 (EC 3.5.99.14), 1 protein: (4-hydroxyphenyl)acetaldehyde + dopamine = (S)-norcoclaurine + H2O

Sub-pathway: (S)-reticuline from (S)-norcoclaurine
Step 1 of 4:
- (RS)-norcoclaurine 6-O-methyltransferase (EC 2.1.1.128), 2 proteins: norcoclaurine + S-adenosyl-L-methionine = coclaurine + S-adenosyl-L-homocysteine + H(+)
Step 2 of 4:
- (S)-coclaurine N-methyltransferase (EC 2.1.1.140), 1 protein: (S)-coclaurine + S-adenosyl-L-methionine = (S)-N-methylcoclaurine + S-adenosyl-L-homocysteine + H(+)
Step 3 of 4:
- (S)-N-methylcoclaurine 3'-hydroxylase isozyme 1 (EC 1.14.14.102), 2 proteins: (S)-N-methylcoclaurine + reduced [NADPH--hemoprotein reductase] + O2 = (S)-3'-hydroxy-N-methylcoclaurine + oxidized [NADPH--hemoprotein reductase] + H2O + H(+)
- Probable (S)-N-methylcoclaurine 3'-hydroxylase isozyme 2 (EC 1.14.14.102), 1 protein: (S)-N-methylcoclaurine + reduced [NADPH--hemoprotein reductase] + O2 = (S)-3'-hydroxy-N-methylcoclaurine + oxidized [NADPH--hemoprotein reductase] + H2O + H(+)
- (S)-N-methylcoclaurine 3'-hydroxylase isozyme 2 (EC 1.14.14.102), 1 protein: (S)-N-methylcoclaurine + reduced [NADPH--hemoprotein reductase] + O2 = (S)-3'-hydroxy-N-methylcoclaurine + oxidized [NADPH--hemoprotein reductase] + H2O + H(+)
Step 4 of 4:
- 3'-hydroxy-N-methyl-(S)-coclaurine 4'-O-methyltransferase 1 (EC 2.1.1.116), 1 protein: (S)-3'-hydroxy-N-methylcoclaurine + S-adenosyl-L-methionine = (S)-reticuline + S-adenosyl-L-homocysteine + H(+)
- 3'-hydroxy-N-methyl-(S)-coclaurine 4'-O-methyltransferase 2 (EC 2.1.1.116), 1 protein: (S)-3'-hydroxy-N-methylcoclaurine + S-adenosyl-L-methionine = (S)-reticuline + S-adenosyl-L-homocysteine + H(+)
- 3'-hydroxy-N-methyl-(S)-coclaurine 4'-O-methyltransferase (EC 2.1.1.116), 1 protein: (S)-3'-hydroxy-N-methylcoclaurine + S-adenosyl-L-methionine = (S)-reticuline + S-adenosyl-L-homocysteine + H(+)

Pathway: (S)-reticuline biosynthesis (alkaloid biosynthesis).
